2-Glyceride (cpd01431) in ModelSEED biochemistry

formula C4H7O4R, charge 0, mass 120.0; SMILES *C(=O)OC(CO)CO

Synonyms: 2-Acylglycerol; 2-Monoacylglycerol

KEGG C02112

Formed in:
- H2O + 1,2-Diacyl-sn-glycerol <=> Carboxylic acid + 2-Glyceride (rxn06218, EC 3.1.1.3)
- H2O + 1,2-Diacyl-sn-glycerol <=> 2-Glyceride + Fatty acid (rxn39353)
Consumed in:
- H2O + 2-Glyceride <=> Carboxylic acid + Glycerol (rxn00984, EC 3.1.1.23)
- 2-Glyceride + Acyl-CoA <=> CoA + 1,2-Diacyl-sn-glycerol (rxn05989, EC 2.3.1.22)
- ATP + 2-Glyceride <=> ADP + H+ + 2-Acyl-sn-glycerol 3-phosphate (rxn06234, EC 2.7.1.94)
- 2-Glyceride + Dehydroacyl-CoA <=> CoA + 1,2-Diacyl-sn-glycerol (rxn06502, EC 2.3.1.22)
- H2O + 2-Glyceride <=> Glycerol + Fatty acid (rxn39294)
- 2-Glyceride + Dehydroacyl-CoA <=> CoA + 1,2-Diacyl-sn-glycerol (rxn39427)